A KEGG ortholog group

Pathways
* Two-component system (map02020)
* Quorum sensing (map02024)

Functional classification
* KEGG Orthology (KO) > Brite Hierarchies > Protein families: signaling and cellular processes > Secretion system
* Secretion system > Type II secretion system > Competence-related DNA transformation transporter (DNA-T) related proteins

The ortholog described above: competence protein ComS
KEGG ortholog K02252
Symbol: comS

Genes in model organisms
* Bacillus subtilis subsp. subtilis 168: comS
